Caption: Synthetic pathway for compounds 3–6.
Paper: Design, Synthesis and Docking Studies of Novel Macrocyclic Pentapeptides as Anticancer Multi-Targeted Kinase Inhibitors. Abd El-Galil E. Amr, et al. Molecules. 2018 Oct;23(10):2416. PMC6222410, Scheme 2
Pathway figure: Synthetic pathway for compounds 3–6
